Text mining of the figure suggests these Homo sapiens genes: G6PD, GPX4, MAF, TF

Caption: NRF2 is involved in the regulation of ferroptosis. Under normal conditions, NRF2 is degraded by the Keap1-CUL3-RBX1 E3 ubiquitin ligase complex-targeted proteasome. Under oxidative stress conditions, NRF2 is no longer degraded, thus allowing nuclear translocation and binding to the ARE. NRF2 promotes G6PD expression to increases NADPH via the pentose phosphate pathway, GSH and TXN production is dependent on NADPH, which promotes CoQ10 production. NRF2 promotes the expression of SLC7A11, GCLC, GCLM, GSS to increase GSH synthesis, and NRF2 also promotes the expression of GPX4. GPX4 converts GSH to GSSG to reduce lipid hydrogen peroxide. NRF2 can promote the expression of ferritin and FPN to store Fe2+ and excrete Fe2+ respectively, and reduce Fe2+ in LIP; Nrf2 also promote the expression of HO-1.
Paper: Ferroptosis Signaling and Regulators in Atherosclerosis. Yuqin Wang, et al. Front Cell Dev Biol. 2021;9:809457. PMC8716792, F2
Pathway figure: Ferroptosis Signaling and Regulators in Atherosclerosis
